Glycerol
Pimephales promelas, Comparative Toxicogenomics Database, MeSH D005990

Effects on cell and tissue processes:
- [N-(1,3-dimethylbutyl)-N'-phenyl-p-phenylenediamine quinone affects glycerol metabolic process] which results in increased abundance of Glycerol, in Liver (PMID 37451416)
